# Maltodextrin (NF)
KEGG drug D02329
Also called: Maltrin (TN)

[Properties]
Formula: (C12H20O10)n

[Efficacy]
Pharmaceutic aid (coating agent, tablet binder, tablet and capsule diluent, viscosity-increasing)

[Comment]
Same as: C01935

[Cross-references]
CAS: 9050-36-6
PubChem: 7849388
ChEBI: 18398 28102
